Reaction: acetyl-CoA (MNXM1104266) + pyruvate (MNXM23) = (3S)-citramalyl-CoA (MNXM163785)
Mass and charge balanced.
Compounds:
- acetyl-CoA (MNXM1104266; chebi:57288), C23H34N7O17P3S, charge -4, SMILES CC(=O)SCCNC(=O)CCNC(=O)[C@H](O)C(C)(C)COP(=O)([O-])OP(=O)([O-])OC[C@H]1O[C@@H](N2C=NC3=C2N=CN=C3N)[C@H](O)[C@@H]1OP(=O)([O-])[O-]
- pyruvate (MNXM23; chebi:15361), C3H3O3, charge -1, SMILES CC(=O)C(=O)[O-]
- (3S)-citramalyl-CoA (MNXM163785; chebi:58668), C26H37N7O20P3S, charge -5, SMILES CC(C)(COP(=O)([O-])OP(=O)([O-])OC[C@H]1O[C@@H](N2C=NC3=C2N=CN=C3N)[C@H](O)[C@@H]1OP(=O)([O-])[O-])[C@@H](O)C(=O)NCCC(=O)NCCSC(=O)C[C@](C)(O)C(=O)[O-]

The same reaction in each source database:
- BiGG: Acetyl-CoA + Pyruvate = L-Citramalyl-CoA
- KEGG: (3S)-Citramalyl-CoA <=> Acetyl-CoA + Pyruvate
- MetaCyc: (3S)-citramalyl-CoA => pyruvate + acetyl-CoA
- Rhea: (3S)-citramalyl-CoA = pyruvate + acetyl-CoA
- SABIO-RK: L-Citramalyl-CoA = Pyruvate + Acetyl-CoA
- ModelSEED: L-Citramalyl-CoA = Pyruvate + Acetyl-CoA
- VMH: (3S)-citramalyl-CoA(5-) => Pyruvate + Acetyl-CoA

Names: L-Citramalyl-CoA pyruvate-lyase; (3S)-citramalyl-CoA pyruvate-lyase (acetyl-CoA-forming); (+)-CMA-CoA lyase; (3S)-Citramalyl-CoA pyruvate-lyase; (3S)-citramalyl-CoA pyruvate-lyase; R00237; citramalyl coenzyme A lyase; citramalyl-CoA lyase; malyl-CoA lyase; (S)-citramalyl-CoA lyase
EC numbers: 4.1.3.24 (malyl-CoA lyase); 4.1.3.25 ((S)-citramalyl-CoA lyase)
Source identifiers: BiGG CITMCOALm, KEGG R00237, MetaCyc CITRAMALYL-COA-LYASE-RXN, Rhea 22612, SABIO-RK 530, ModelSEED rxn00177, VMH CITMCOALc, VMH CITMCOALm
MetaNetX MNXR106437
